Enzyme: 2-deoxyglucosidase
EC 3.2.1.112
Class: Hydrolases > Glycosylases > Glycosidases, i.e. enzymes that hydrolyse O- and S-glycosyl compounds
Systematic name: 2-deoxy-alpha-D-glucoside deoxyglucohydrolase
Also called: 2-deoxy-alpha-glucosidase; 2-deoxy-alpha-D-glucosidase

Reaction
  a 2-deoxy-alpha-D-glucoside + H2O = 2-deoxy-D-glucose + an alcohol

Reactions in KEGG
  2-Deoxy-alpha-D-glucoside + H2O <=> Alcohol + 2-Deoxy-D-glucose (R02588)

Substrates
  2-deoxy-alpha-D-glucoside; H2O

Products
  2-deoxy-D-glucose; alcohol

History
  EC 3.2.1.112 created 1986

References
  Canellakis ZN et al. Identification of a glycosidase activity with apparent specificity for 2-deoxy-D-glucose in glycosidic linkage. Eur J Biochem 143:159-63 (1984) PMID:6468386
